Suprabasal epidermal layers
Organism: Homo sapiens
Source: UniProt tissue, tissue

Members (4):
- SDCBP2, ZFP36, ZFP36L1, ZFP36L2